Causal activity model. Organism: Danio rerio.

1. activity of ipo8 [mutant phenotype: PMID 34010604]
   is causally upstream of or within dorsal/ventral pattern formation [mutant phenotype: PMID 34010604]

2. activity of ipo8 [mutant phenotype: PMID 34010604]
   is causally upstream of or within positive regulation of BMP signaling pathway [mutant phenotype: PMID 34010604]
Other statements:
- dorsal/ventral pattern formation
- ipo8
- molecular_function

Gene products: ipo8

Model: Dorsal/ventral pattern formation enabled by ipo8 Drer